KLK1 (Homo sapiens): relations recorded in Comparative Toxicogenomics Database
Gene-to-gene relations here were derived automatically, often by joining two papers through a shared chemical. They need not mean that one gene acts on the other.

KLK1 controls consumption of 4-nitroaniline [PMID 2330740].
KLK1 has its state changed by BCL2 [PMID 11151026, 11577002]; CRH [PMID 2831029, 7473517, 8888355, 20570051]; CYP11B1 [PMID 7473517, 16054388, 19900470, 22172629]; HSD11B1 [PMID 7473517, 15877012, 16054388, 16751407, 22178014, 23264615 and 1 more]; IL1B [PMID 7473517, 12548226]; NR3C1 [PMID 7473517, 17716631]; NR3C2 [PMID 7473517, 16566900]; OXT [PMID 7473517, 16554389]; POMC [PMID 2831029, 7473517, 9881897, 16551645, 21332028, 21396343 and 1 more]; TBX19 [PMID 7473517, 16390921]; TF [PMID 1375080, 2308257, 8782865, 15558947].
KLK1 is affected by 2,3,7,8-tetrachlorodibenzodioxine [PMID 23152189]; 4-nitroaniline; Aluminum; Ca ++ [PMID 15558947]; N-methyl-4-phenylpyridinium [PMID 24810058]; Resveratrol [PMID 23557933]; Trolox [PMID 25790727]; aldehyde [PMID 25014914]; aniline; benzamidine; benzo[a]pyrene [PMID 27901495]; butanal [PMID 26079696]; cortisol [PMID 7473517]; crocidolite asbestos [PMID 10777245]; ethyl methanesulfonate [PMID 23649840]; iron(2+) sulfate (anhydrous) [PMID 6421970]; iron(III) citrate [PMID 6421970]; magnesium atom [PMID 15558947]; methyl methanesulfonate [PMID 23649840]; pentanal [PMID 26079696]; potassium atom [PMID 11912256, 15558947]; propanal [PMID 26079696]; rotenone [PMID 29955902]; silicon dioxide [PMID 25895662]; sodium atom [PMID 15558947].